# Triosephosphate isomerase (UniProt Q2QD09, HMDBP09914)

Organism: Homo sapiens
Type: enzyme
General function: Involved in catalytic activity
Specific function: D-glyceraldehyde 3-phosphate = glycerone phosphate
Domains: TIM (PF00121)

## Reactions
Glyceraldehyde 3-phosphate = Dihydroxyacetone phosphate (experimental data; R01015)

## Associated metabolites
Phosphoglycolic acid; Dihydroxyacetone phosphate; Glyceraldehyde 3-phosphate

## Gene Ontology
Function: triose-phosphate isomerase activity; intramolecular oxidoreductase activity; intramolecular oxidoreductase activity, interconverting aldoses and ketoses; isomerase activity; catalytic activity
Process: metabolic process

## References
PMID 16201836